Pathway: L-leucine biosynthesis
Organism: Elusimicrobium minutum (strain Pei191)

Class: Amino-acid biosynthesis

Sub-pathway: L-leucine from 3-methyl-2-oxobutanoate
Step 2 of 4: 3-isopropylmalate dehydratase large subunit, gene leuC (Emin_0402), UniProt B2KBD7, EC 4.2.1.33
  (2R,3S)-3-isopropylmalate = (2S)-2-isopropylmalate [RHEA:32287]
  Cofactors: [4Fe-4S] cluster
  Evidence for the pathway: by sequence model
